steryl-beta-glucosidase
Rhea reaction RHEA:11956

Enzyme classification: EC 3.2.1.104, steryl-beta-glucosidase
Equation: cholesteryl 3-beta-D-glucoside + H2O = cholesterol + D-glucose
Left side:
- cholesteryl 3-beta-D-glucoside [cholesteryl β-D-glucoside]: CHEBI:17495; formula C33H56O6, charge 0; SMILES CC(C)CCC[C@@H](C)[C@H]1CC[C@H]2[C@@H]3CC=C4C[C@@H](O[C@@H]5O[C@H](CO)[C@@H](O)[C@H](O)[C@H]5O)CC[C@]4(C)[C@H]3CC[C@]12C
- H2O [water]: CHEBI:15377; formula H2O, charge 0; SMILES O
Right side:
- cholesterol: CHEBI:16113; formula C27H46O, charge 0; SMILES CC(C)CCC[C@@H](C)[C@H]1CC[C@H]2[C@@H]3CC=C4C[C@@H](O)CC[C@]4(C)[C@H]3CC[C@]12C
- D-glucose [D-glucopyranose]: CHEBI:4167; formula C6H12O6, charge 0; SMILES OC[C@H]1OC(O)[C@H](O)[C@@H](O)[C@@H]1O
Reaction SMILES (left to right): [H][C@@]12CC=C3C[C@@H](O[C@@H]4O[C@H](CO)[C@@H](O)[C@H](O)[C@H]4O)CC[C@]3(C)[C@@]1([H])CC[C@@]1(C)[C@@]2([H])CC[C@]1([H])[C@H](C)CCCC(C)C.[H]O[H]>>[H][C@@]12C/C=C3/C[C@@H](O)CC[C@]3(C)[C@@]1([H])CC[C@@]1(C)[C@@]2([H])CC[C@]1([H])[C@H](C)CCCC(C)C.OC[C@H]1OC(O)[C@H](O)[C@@H](O)[C@@H]1O
Status: approved, chemically balanced.
Gene Ontology function: GO:0050295 steryl-beta-glucosidase activity
Cross-references: MetaCyc STERYL-BETA-GLUCOSIDASE-RXN; KEGG R01460
Comment: Published in: Kalinowska, M. and Wojciechowski, Z.A. Purification and some properties of steryl beta-D-glucoside hydrolase from Sinapis alba seedlings. Phytochemistry 17 (1978) 1533–1537.
Specific form of: 25-substituted-cholesteryl beta-D-glucoside + H2O = 25-substituted-cholesterol + D-glucose (RHEA:58312)

Enzymes curated in Swiss-Prot (9 proteins, 7 organisms):
- Homo sapiens (Human): GBA1, Lysosomal acid glucosylceramidase (P04062; physiological direction left-to-right; experimental; PMID:24211208, PMID:33361282, PMID:39395789); GBA2, Non-lysosomal glucosylceramidase (Q9HCG7; physiological direction left-to-right; experimental; PMID:32144204)
- Mus musculus (Mouse): Gba1, Lysosomal acid glucosylceramidase (P17439; physiological direction left-to-right; experimental; PMID:24211208); Gba2, Non-lysosomal glucosylceramidase (Q69ZF3; physiological direction left-to-right; experimental; PMID:26724485, PMID:32144204)
- Bos taurus (Bovine): GBA1, Lysosomal acid glucosylceramidase (Q2KHZ8; physiological direction left-to-right; by similarity)
- Pan troglodytes (Chimpanzee): GBA1, Lysosomal acid glucosylceramidase (Q9BDT0; physiological direction left-to-right; by similarity)
- Pongo abelii (Sumatran orangutan) (Pongo pygmaeus abelii): GBA1, Lysosomal acid glucosylceramidase (Q5R8E3; physiological direction left-to-right; by similarity)
- Rattus norvegicus (Rat): Gba2, Non-lysosomal glucosylceramidase (Q5M868; physiological direction left-to-right; by similarity)
- Sus scrofa (Pig): GBA1, Lysosomal acid glucosylceramidase (Q70KH2; physiological direction left-to-right; by similarity)

Literature: PMID:24211208, PMID:26724485
